Regulator: DDN (dendrin)
Species: Homo sapiens
Database: CollecTRI2
Regulator class: DNA-binding transcription factor
Content: signed links from curated resources and from text mining of abstracts (ExTRI2); counts in brackets are statements of an increase or a decrease

Activated targets (1):
- CTSL (cathepsin L): ExTRI2; PMID 21911934

Repressed targets (2):
- ACHE (acetylcholinesterase (Yt blood group)): ExTRI2; PMID 31820491
- FN1 (fibronectin 1): ExTRI2; PMID 26073036

Targets with no sign in the literature, given a positive sign by the database's default rules (1):
- GSTP1 (glutathione S-transferase pi 1): ExTRI2; PMID 8845644
